A drug

Properties
- Formula: C6H12NO3S. Na
- Exact mass: 201.0436
- Mol weight: 201.22

Efficacy
- Sweetener (non-nutritive)

The drug described above: Sodium cyclamate (INN)
KEGG drug D02443

Comment
- Same as: C19378
- Chemical structure group: DG02871

Cross-references
- CAS: 139-05-9
- PubChem: 7849501
- ChEBI: 82431
- LigandBox: D02443
- J-GLOBAL: J813C
